Reaction: NADH + a 5,10-methylenetetrahydrofolate = a 5-methyltetrahydrofolate + NAD(+)
Not balanced or not checked.
Compounds:
- NADH (MNXM10; chebi:57945), C21H27N7O14P2, charge -2, SMILES NC(=O)C1=CN([C@@H]2O[C@H](COP(=O)([O-])OP(=O)([O-])OC[C@H]3O[C@@H](N4C=NC5=C4N=CN=C5N)[C@H](O)[C@@H]3O)[C@@H](O)[C@H]2O)C=CC1
- a 5,10-methylenetetrahydrofolate (MNXM162297; metacycM:METHYLENE-THF-GLU-N), C20H21N7O5*, charge -1, SMILES [*]C(=O)CC[C@H](NC(=O)C1=CC=C(N2C[C@H]3CNC4=C(C(=O)NC(N)=N4)N3C2)C=C1)C(=O)[O-]
- a 5-methyltetrahydrofolate (MNXM1101162; metacycM:5-METHYL-THF-GLU-N), C20H23N7O5*, charge -1, SMILES [*]C(=O)CC[C@H](NC(=O)C1=CC=C(NC[C@H]2CNC3=C(C(=O)NC(N)=N3)N2C)C=C1)C(=O)[O-]
- NAD(+) (MNXM8; chebi:57540), C21H26N7O14P2, charge -1, SMILES NC(=O)C1=CC=C[N+]([C@@H]2O[C@H](COP(=O)([O-])OP(=O)([O-])OC[C@H]3O[C@@H](N4C=NC5=C4N=CN=C5N)[C@H](O)[C@@H]3O)[C@@H](O)[C@H]2O)=C1

The same reaction in each source database:
- MetaCyc: a 5-methyltetrahydrofolate + NAD+ <= a 5,10-methylenetetrahydrofolate + NADH + H+
- ModelSEED: NAD + 5-METHYL-THF-GLU-N = NADH + H+ + METHYLENE-THF-GLU-N

Names: methylenetetrahydrofolate reductase [NAD(P)H]; methylenetetrahydrofolate reductase (NADH)
EC numbers: 1.5.1.20 (methylenetetrahydrofolate reductase [NAD(P)H]); 1.5.1.54 (methylenetetrahydrofolate reductase (NADH))
Source identifiers: MetaCyc RXN-22438, ModelSEED rxn47086
MetaNetX MNXR191417
